 (MetaCyc pathway class)

ModelSEED biochemistry holds 41 reactions in this class.

Broader classes: Generation of Precursor Metabolite and Energy

Narrower classes: L-aspartate Degradation

Pathways whose reactions all fall in this class (16):
- C4 photosynthetic carbon assimilation cycle, NAD-ME type (8 reactions)
- C4 photosynthetic carbon assimilation cycle, NADP-ME type (6 reactions)
- C4 photosynthetic carbon assimilation cycle, PEPCK type (9 reactions)
- Calvin-Benson-Bassham cycle (13 reactions)
- CO2 fixation into oxaloacetate (anaplerotic) (2 reactions)
- glycine biosynthesis I (2 reactions)
- L-alanine biosynthesis II (1 reactions)
- L-alanine degradation III (1 reactions)
- L-aspartate biosynthesis (1 reactions)
- L-aspartate degradation I (1 reactions)
- L-aspartate degradation II (2 reactions)
- L-malate degradation II (1 reactions)
- oxygenic photosynthesis (19 reactions)
- pentose phosphate pathway (partial) (3 reactions)
- photorespiration (11 reactions)
- photosynthesis light reactions (6 reactions)